Hyperlipoproteinemia type IIa
KEGG disease H01383
Also called: LDL receptor disorder
Category: Inherited metabolic disorder

Familial hypercholesterolemia is characterized by severely elevated low-density lipoprotein (LDL) cholesterol, xanthomas, and the development of premature cardiovascular disease. Hyperlipoproteinemia type IIa is an autosomal dominant disorder caused by mutations in the LDL receptor. The LDL receptor gene consists of a number of distinct functional domains such as signal sequence, ligand binding, and so on. There are more than 1600 mutations in the LDLR gene that can cause familial hypercholesterolemia, accounting for up to 95% of all cases.

## Genes
  LDLR (low density lipoprotein receptor)

## Pathways
  Endocytosis (hsa04144)
  Ovarian steroidogenesis (hsa04913)
  Cholesterol metabolism (hsa04979)
  Cortisol synthesis and secretion (hsa04927)
  Aldosterone synthesis and secretion (hsa04925)
  Bile secretion (hsa04976)

## Parent group
  Hyperlipidemia

## Classification
  Human diseases in ICD-11 classification > 05 Endocrine, nutritional or metabolic diseases > Metabolic disorders > Disorders of lipoprotein metabolism or certain specified lipidaemias > 5C80  Hyperlipoproteinaemia

## Cross-references
  ICD-11: 5C80.00
  MeSH: D006938
  OMIM: 143890

## References
  Chan DC and Watts GF. Postprandial lipoprotein metabolism in familial hypercholesterolemia: thinking outside the box. Metabolism 61:3-11 (2012) doi:10.1016/j.metabol.2011.07.014
  Kassner U et al. Clinical utility gene card for: hyperlipoproteinemia, TYPE II. Eur J Hum Genet 22:ejhg2013271 (2014) PMID:24253857 [GENE]
